Reaction: 2 5-Aminolevulinate <-> 2 H2O + Porphobilinogen (SABIO-RK)

Escherichia coli: porphobilinogen synthase (EC 4.2.1.24), hemB (P0ACB2). Source: Purification and characterization of 5-aminolaevulinic acid dehydratase from Escherichia coli and a study of the reactive thiols at the metal-binding domain (PMID 8439296).
  - 5-Aminolevulinate => Porphobilinogen + H2O; cofactor Zn2+; recombinant; 37 °C; kcat 0.25 s^-1, Km(5-Aminolevulinate) 0.0008 M, concentration(5-Aminolevulinate) 0 to 0.005 M, concentration(Zn2+) 5e-05 M, concentration(unknown compound) 1e-05 M
  - 5-Aminolevulinate => H2O + Porphobilinogen; cofactor Zn2+; recombinant; 37 °C; concentration(Zn2+) 5e-05 M, Km(5-Aminolevulinate) 0.0008 M, concentration(unknown compound) 1e-05 M, concentration(5-Aminolevulinate) 0 to 0.005 M
  - 5-Aminolevulinate => Porphobilinogen + H2O; cofactor Zn2+; recombinant; 37 °C; concentration(unknown compound) 1e-05 M, concentration(Zn2+) 5e-05 M, concentration(5-Aminolevulinate) 0.005 M, kcat 2.5 s^-1
  - 5-Aminolevulinate => H2O + Porphobilinogen; cofactor Zn2+; recombinant; 37 °C; concentration(unknown compound) 1e-05 M, concentration(Zn2+) 5e-05 M, Km(5-Aminolevulinate) 0.001 M, concentration(5-Aminolevulinate) 0 to 0.005 M